Protein: SASS6 (SAS-6 centriolar assembly protein)
Species: Homo sapiens
Database: PhosphoSitePlus regulatory sites
Protein type: Cell cycle regulation
UniProt: Q6UVJ0

Modified sites with a known effect (2):
- T495 phosphorylation: DVLGPSTtPPAHSSS | function: molecular association, regulation; intracellular localization | process: cell cycle regulation | protein binding: NEDD1 (disrupted); STIL (disrupted) | PMID 36356903
- S510 phosphorylation: NTIRSGIsPNLNVVD | function: molecular association, regulation; intracellular localization | process: cell cycle regulation | protein binding: NEDD1 (disrupted); STIL (disrupted) | PMID 36356903
